Regulator: Interleukin-23 receptor-ligand complex
Type: complex
Organism: Homo sapiens
Identifier: SIGNOR-C573
Members: IL12B, IL12RB1, IL23A, IL23R

Targets:
1. Interleukin-23 receptor-ligand complex (complex) up-regulates the activity of JAK2 by binding. PMID 12023369
2. Interleukin-23 receptor-ligand complex (complex) up-regulates the activity of STAT3 by binding. PMID 12023369